Organism: Oleidesulfovibrio alaskensis (strain ATCC BAA-1058 / DSM 17464 / G20) (Desulfovibrio alaskensis)

Sub-pathway: (S)-tetrahydrodipicolinate from L-aspartate
Step 3 of 4: 4-hydroxy-tetrahydrodipicolinate synthase, gene dapA (Dde_1797), UniProt Q310Q2, EC 4.3.3.7
  L-aspartate 4-semialdehyde + pyruvate = (2S,4S)-4-hydroxy-2,3,4,5-tetrahydrodipicolinate + H2O + H(+) [RHEA:34171]
  Location: Cytoplasm
  Evidence for the pathway: by sequence model
Step 4 of 4: 4-hydroxy-tetrahydrodipicolinate reductase, gene dapB (Dde_2092), UniProt Q30ZK7, EC 1.17.1.8
  (S)-2,3,4,5-tetrahydrodipicolinate + NAD(+) + H2O = (2S,4S)-4-hydroxy-2,3,4,5-tetrahydrodipicolinate + NADH + H(+) [RHEA:35323]
  (S)-2,3,4,5-tetrahydrodipicolinate + NADP(+) + H2O = (2S,4S)-4-hydroxy-2,3,4,5-tetrahydrodipicolinate + NADPH + H(+) [RHEA:35331]
  Location: Cytoplasm
  Evidence for the pathway: by sequence model

Sub-pathway: LL-2,6-diaminopimelate from (S)-tetrahydrodipicolinate (aminotransferase route)
Step 1 of 1: LL-diaminopimelate aminotransferase, gene dapL (Dde_1970), UniProt Q30ZX9, EC 2.6.1.83
  (2S,6S)-2,6-diaminopimelate + 2-oxoglutarate = (S)-2,3,4,5-tetrahydrodipicolinate + L-glutamate + H2O + H(+) [RHEA:23988]
  Cofactors: pyridoxal 5'-phosphate
  Evidence for the pathway: by sequence model

Pathway: L-lysine biosynthesis via DAP pathway (amino-acid biosynthesis) in Oleidesulfovibrio alaskensis (strain ATCC BAA-1058 / DSM 17464 / G20) (Desulfovibrio alaskensis).
